A KEGG ortholog group

[Pathways]
- Transcriptional misregulation in cancer (map05202)

[Functional classification]
- KEGG Orthology (KO) > Brite Hierarchies > Protein families: genetic information processing > Transcription factors
- Transcription factors > Eukaryotic type > Helix-turn-helix > Homeo domain ANTP: HOXL

The ortholog described above: homrobox protein Hox-A10
KEGG ortholog K17443
Symbol: HOXA10

[Genes in model organisms]
- Homo sapiens (human): HOXA10
- Mus musculus (house mouse): Hoxa10
- Rattus norvegicus (rat): Hoxa10
- Danio rerio (zebrafish): hoxa10b

[References]
- Benson GV et al. The expression pattern of the murine Hoxa-10 gene and the sequence recognition of its homeodomain reveal specific properties of Abdominal B-like genes. Mol Cell Biol 15:1591-601 (1995) PMID:7862151
